S-adenosyl-L-methionine biosynthesis in Pyrobaculum aerophilum (strain ATCC 51768 / DSM 7523 / JCM 9630 / CIP 104966 / NBRC 100827 / IM2)

Class: Amino-acid biosynthesis

Sub-pathway: S-adenosyl-L-methionine from L-methionine
Step 1 of 1: S-adenosylmethionine synthase, gene mat (PAE0677), UniProt Q8ZYP7, EC 2.5.1.6
  L-methionine + ATP + H2O = S-adenosyl-L-methionine + phosphate + diphosphate [RHEA:21080]
  Cofactors: Mg(2+)
  Evidence for the pathway: by sequence model
